MNXR201484: reaction in the MetaNetX namespace

Reaction: a 2-acyl-sn-glycero-3-phosphoethanolamine + a fatty acyl-CoA = a 1,2-diacyl-sn-glycero-3-phosphoethanolamine + CoA
Not balanced or not checked.

The same reaction in each source database:
- Rhea 70599: a 2-acyl-sn-glycero-3-phosphoethanolamine + a fatty acyl-CoA = a 1,2-diacyl-sn-glycero-3-phosphoethanolamine + CoA
